A drug

## Properties
- Formula: C22H24ClF3N2O2
- Exact mass: 440.1478
- Mol weight: 440.88

## Efficacy
- Cannabinoid receptor antagonist

## Targets
- CNR1

## Pathways of the targets
- Neuroactive ligand-receptor interaction (hsa04080)

This drug is Selonabant (USAN).
KEGG drug D12875

## Classification
- Target-based classification of drugs > G Protein-coupled receptors > Rhodopsin family > Cannabinoid > CNR1

## Comment
- Treatment of acute cannabinoid intoxication

## Cross-references
- CAS: 791848-71-0
- PubChem: 497621288
